Probiotic Oxalate-Degrading Bacteria: New Insight of Environmental Variables and Expression of the oxc and frc Genes on Oxalate Degradation Activity
Probiotic Oxalate-Degrading Bacteria: New Insight of Environmental Variables and Expression of the oxc and frc Genes on Oxalate Degradation Activity. Dina Karamad, et al. Foods. 2022 Sep;11(18):2876. PMC9498451, F2

Oxalate synthesis pathway from glyoxal. In this mechanism, enzymes: alanine: glyoxylate and aminotransferase are active. (1) glyoxylase I, (2) glyoxylase II, (3) aldehyde dehydrogenase, (4) glycolate oxidase, (5) glyoxylate reductase, (6) lactate dehydrogenase, (7) D-amino acid oxidase and (8) alanine: glyoxylate aminotransferase.
